Pathway figure: Activated partial thromboplastin time (aPTT) as a test of the intrinsic clotting pathway and the common final pathway (own illustration, adapted from M
Paper: The Influence of Hyperthyroid Metabolic Status on the Coagulation and Fibrinolysis System and the Risk of Thrombosis: A Prospective Cohort Study. Manuela Andrea Hoffmann, et al. Biomedicines. 2025 Aug;13(8). PMC12383572, F1

Caption: Activated partial thromboplastin time (aPTT) as a test of the intrinsic clotting pathway and the common final pathway (own illustration, adapted from M. Krapick, based on Carvalhal et al. [12])
